ISR signaling pathway
Perspective: Modulating the integrated stress response to slow aging and ameliorate age-related pathology. Maxime J. Derisbourg, et al. Nat Aging. ;1(9):760-768. PMC7612338, F1

Translation initiation is controlled by the abundance of the eIF2· GTP· Met-tRNAi ternary complex (1). The ternary complex and the 40S ribosome scan along mRNAs until AUG start codon recognition (2). GTP hydrolysis releases eIF2 and other initiation factors from the mRNA-40S-complex (3), allowing the 60S ribosomal subunit to bind and proceed to elongation (4). The guanine nucleotide exchange factor eIF2B catalyzes the GTP exchange to recycle the ternary complex ensuring further rounds of translation initiation. Several stimuli (ER and mitochondrial stress, heme deprivation, viral infection, and amino acid starvation) activate the eIF2 kinases PERK, HRI, PKR and GCN2, respectively, leading to eIF2α phosphorylation at Ser51 (5). p-eIF2 inhibits its own activator eIF2B, leading to ternary complex depletion, decreasing cap-dependent translation an elevating the selective translation of uORF regulated genes, such as ATF4 (6). ISR termination is accomplished by the dephosphorylation of p-eIF2α by protein phosphatase 1 (PP1) complexed with either the constitutively expressed CReP or the ISR-inducible GADD34 regulatory subunits. Pharmacological modulation of the ISR occurs at different levels: ISR activators (in green boxes) target the PP1:CReP complex or HRI while ISR inhibitors (in red boxes) target eIF2B, GCN2 or PERK.

Text mining of the figure suggests these Homo sapiens genes: ELF2, DELE1, OMA1, IMPACT, EIF2A, ATF4
Text mining of the figure suggests these Mus musculus genes: Elf2, Dele1, Oma1, Impact, Eif2a, Atf4
